Reaction: UDP-alpha-D-glucose:anthocyanidin-3-O-[3-O-(4-coumaroyl)-alpha-L-rhamnosyl-(1->6)-beta-D-glucoside] 5-O-beta-D-glucosyltransferase
KEGG reaction R10264

Equation:
UDP-glucose + Anthocyanidin 3-O-[2-O-(4-coumaroyl)-alpha-L-rhamnosyl-(1->6)-beta-D-glucoside] <=> UDP + Anthocyanidin 3-O-[2-O-(4-coumaroyl)-alpha-L-rhamnosyl-(1->6)-beta-D-glucoside] 5-O-beta-D-glucoside

Compounds:
  UDP (C00015, C9H14N2O12P2)
  UDP-glucose (C00029, C15H24N2O17P2)
  Anthocyanidin 3-O-[2-O-(4-coumaroyl)-alpha-L-rhamnosyl-(1->6)-beta-D-glucoside] (C20472, C36H35O16R2)
  Anthocyanidin 3-O-[2-O-(4-coumaroyl)-alpha-L-rhamnosyl-(1->6)-beta-D-glucoside] 5-O-beta-D-glucoside (C20473, C42H45O21R2)

Substrate-product pairs:
  UDP / UDP-glucose (RC00005)
  Anthocyanidin 3-O-[2-O-(4-coumaroyl)-alpha-L-rhamnosyl-(1->6)-beta-D-glucoside] / Anthocyanidin 3-O-[2-O-(4-coumaroyl)-alpha-L-rhamnosyl-(1->6)-beta-D-glucoside] 5-O-beta-D-glucoside (RC00171)

Enzymes:
  anthocyanidin 3-O-coumaroylrutinoside 5-O-glucosyltransferase (EC 2.4.1.296)

Cross-references:
  RHEA: 35638
